Candidate Homo sapiens genes, from OCR of the figure and alias matching: SSB, MSH2, MSH3, XPC, XRCC2, BRCA1

Caption: DNA damage and main DNA repair pathway and some associated protein.
Paper: Targeting DNA damage response as a potential therapeutic strategy for head and neck squamous cell carcinoma. Huimin Lei, et al. Front Oncol. 2022;12:1031944. PMC9634729, F1
Pathway figure: Targeting DNA damage response as a potential therapeutic strategy for head and neck squamous cell carcinoma
